Reaction: H2O + N-Succinyl-L-isoleucine <-> L-Isoleucine + Succinate (SABIO-RK)

Geobacillus kaustophilus: In linear amides (EC 3.5.1), GK0924 (Q5L1H1). Source: Evolution of enzymatic activities in the enolase superfamily: N-succinylamino acid racemase and a new pathway for the irreversible conversion of D- to L-amino acids (PMID 16584181).
  - N-Succinyl-L-isoleucine + H2O => L-Isoleucine + Succinate; recombinant; pH 7.4, 25 °C; Km(N-Succinyl-L-isoleucine) 0.09 ± 0.014 M, kcat 0.5 ± 0.04 s^-1, kcat/Km(N-Succinyl-L-isoleucine) 5600 ± 1000 M^-1 s^-1